melatonin degradation II

Organisms with evidence: Anolis carolinensis, Carassius auratus, Gallus gallus, Homo sapiens, Mesocricetus auratus, Mus musculus, Oncorhynchus mykiss, Oryctolagus cuniculus, Rattus norvegicus, Sceloporus jarrovii, Xenopus laevis
Source: MetaCyc
The source copy stores no step order; order and directions below are inferred from shared metabolites.

Reaction steps:
1. melatonin + H2O => 5-methoxytryptamine + acetate (RXN-11066)
   enzyme: melatonin deacetylase, gene not recorded; inhibited by N-acetyl-serotonin, 5-methoxytryptamine, melatonin, eserine
2. 5-methoxytryptamine + H2O + oxygen => 5-methoxyindoleacetaldehyde + ammonium + hydrogen peroxide (EC 1.4.3.4; RXN-11067)
   enzyme: 5-methoxytryptamine oxidase, gene not recorded (protein monoamine oxidase A); inhibited by clorgyline
3. 5-methoxyindoleacetaldehyde + an oxidized unknown electron carrier + H2O => 5-methoxyindole acetate + a reduced unknown electron carrier + H+ (RXN-11068)
   enzyme: 5-methoxyindoleacetaldehyde dehydrogenase, gene not recorded
4. 5-methoxyindoleacetaldehyde + a reduced unknown electron carrier => 5-methoxytryptophol + an oxidized unknown electron carrier (RXN-11069)
   enzyme: 5-methoxyindoleacetaldehyde reductase, gene not recorded
   follows step 2

Identifier: PWY-6399
Pathway class: Melatonin Degradation
Part of: superpathway of melatonin degradation
Expected taxonomic range: Vertebrata
Key reactions: melatonin deacetylase
References: PMID 2492661, 16793870, 1782560, 8436983, 7530349, 12662344, 16219483, 18344019, 12899443, 15981996, 15677341, 16217127, 18155917, 7396831, 17198536, 9181522, 11485009, 8812361

Summary:
General Background

The indoleamine melatonin is a vertebrate hormone secreted by the pineal gland. It is involved in regulation of circadian and seasonal rhythms. melatonin also has immunomodulatory, anti-inflammatory and antioxidant properties. In addition to the pineal gland it is synthesized in many vertebrate cells and tissues (see pathway serotonin and melatonin biosynthesis). It is ubiquitously present in cells and body fluids due to its amphiphilic properties that allow it to cross membranes. Mitochondria have the highest intracellular concentration of melatonin [PMID 15981996]. Its functional groups allow both specific receptor binding and a role in oxidation chemistry. melatonin is also found in invertebrates [PMID 12662344], protozoa [PMID 12899443], plants [PMID 11485009], fungi [PMID 12662344] and bacteria [PMID 9181522] although its function in many cases remains incompletely defined. melatonin is also used as a human dietary supplement. In vertebrates, endogenous or ingested melatonin is catabolized several ways in different tissues (see below and pathways melatonin degradation I and melatonin degradation III). Reviewed in [PMID 16219483, 18344019].

The enzymatic pathways of melatonin degradation are shown in this pathway and pathways melatonin degradation I and melatonin degradation III. Melatonin can also be degraded by nonenzymatic pathways involving melatonin radical species, reactive oxygen species, reactive nitrogen species, or ultraviolet B radiation. It can also be degraded by nonenzymatic reactions involving oxoferryl hemoglobin, or hemin. These nonenzymatic reactions are not shown here, but are shown in [PMID 18344019, 18155917, 17198536, 16793870].

About This Pathway

melatonin can be degraded by by deacetylation to 5-methoxytryptamine, followed by oxidative deamination by monoamine oxidase A to 5-methoxyindoleacetaldehyde and subsequent dehydrogenation of this compound by an aldehyde dehydrogenase to the acid 5-methoxyindole acetate. 5-methoxyindoleacetaldehyde may also be reduced to the alchohol 5-methoxytryptophol by an alcohol dehydrogenase. Bioactive derivatives of this alcohol such as its O-acetyl derivative [PMID 7396831], or the β-carboline pinoline, can also be formed in some tissues (in [PMID 18344019]) (not shown). This pathway has been demonstrated in the non-mammalian vertebrate eye, pineal gland, brain and skin [PMID 7530349, 1782560, 2492661, 8812361]. It has also been shown in mammalian skin [PMID 16217127, 15677341]. Deacetylation is also a minor pathway in mammalian liver (in [PMID 8436983]). In addition, some of these metabolites have been found in protozoa, algae and yeast (in [PMID 18344019]).
